suberin monomers biosynthesis (BRENDA pathway; reactions matched in BKMS-react)

1. L-phenylalanine = trans-cinnamate + NH3
   enzyme: aspartate ammonia-lyase (EC 4.3.1.1) [Escherichia coli K-12 aspA; Bacillus subtilis subsp. subtilis str. 168 ansB]; tyrosine ammonia-lyase (EC 4.3.1.23); phenylalanine ammonia-lyase (EC 4.3.1.24) [Arabidopsis thaliana PAL1, PAL2, PAL3, PAL4]; phenylalanine/tyrosine ammonia-lyase (EC 4.3.1.25); L-tryptophan ammonia lyase (EC 4.3.1.31)
   note: natural substrates
   ids: KEGG R00697; MetaCyc PHENYLALANINE-AMMONIA-LYASE-RXN; SABIO-RK 1076; BRENDA BR3427
2. S-adenosyl-L-methionine + caffeoyl-CoA = S-adenosyl-L-homocysteine + feruloyl-CoA
   enzyme: caffeoyl-CoA O-methyltransferase (EC 2.1.1.104) [Arabidopsis thaliana At1g67980, At4g26220, CCOAOMT1]; tricin synthase (EC 2.1.1.175)
   note: natural substrates
   ids: KEGG R01942; MetaCyc CAFFEOYL-COA-O-METHYLTRANSFERASE-RXN; SABIO-RK 1995; BRENDA BR43863
3. feruloyl-CoA + tyramine = CoA + N-feruloyltyramine
   enzyme: tyramine N-feruloyltransferase (EC 2.3.1.110)
   note: natural substrates
   ids: KEGG R02385; MetaCyc TYRAMINE-N-FERULOYLTRANSFERASE-RXN; BRENDA BR43975
4. ATP + caffeate + CoA = AMP + diphosphate + caffeoyl-CoA
   enzyme: 4-coumarate-CoA ligase (EC 6.2.1.12) [Arabidopsis thaliana 4CL1, 4CL2, 4CL3, 4CL4, 4CLL1, 4CLL2, 4CLL3, 4CLL6, 4CLL8]
   note: natural substrates
   ids: KEGG R01943; MetaCyc RXN-1126; SABIO-RK 12842,1996; BRENDA BS26
5. ferulic acid + CoA + ATP = feruloyl-CoA + products of ATP breakdown
   enzyme: trans-feruloyl-CoA synthase (EC 6.2.1.34) [Arabidopsis thaliana 4CL1, 4CL3, 4CL4]
   note: It has not yet been established whether AMP + diphosphate or ADP +   phosphate are formed in this reaction.; natural substrates
   ids: KEGG R05744; BRENDA BR29119
6. trans-cinnamate + [reduced NADPH-hemoprotein reductase] + O2 = 4-hydroxycinnamate + [oxidized NADPH-hemoprotein reductase] + H2O
   enzyme: trans-cinnamate 4-monooxygenase (EC 1.14.14.91) [Arabidopsis thaliana CYP73A5]; benzoate 4-monooxygenase (EC 1.14.14.92)
   note: natural substrates, generic, protein
   ids: KEGG R02253; BRENDA BR33713
Gene names in square brackets are Swiss-Prot proteins with that EC number.